Reaction: 1D-myo-inositol 1-phosphate + Dag hs 18 2 18 2 = Pail hs 18 2 18 2 + H2O
Not balanced or not checked.
Compounds:
- 1D-myo-inositol 1-phosphate (MNXM1364687; chebi:58433), C6H11O9P, charge -2, SMILES O=P([O-])([O-])O[C@@H]1[C@H](O)[C@H](O)[C@@H](O)[C@H](O)[C@H]1O
- Dag hs 18 2 18 2 (MNXM146139; biggM:dag_hs_18_2_18_2)
- Pail hs 18 2 18 2 (MNXM147541; biggM:pail_hs_18_2_18_2)
- H2O (WATER; mnx:WATER), H2O, charge 0, SMILES [H]O[H]

The same reaction in each source database:
- BiGG: H+ + 1D-myo-Inositol 1-phosphate + Dag hs 18 2 18 2[c] = H2O H2O + Pail hs 18 2 18 2[c]

Names: PIPLC 18 2 18 2

Source identifiers: BiGG PIPLC_18_2_18_2
MetaNetX MNXR102866
